EC 3.13.2.1: adenosylhomocysteinase (BRENDA) (part 1 of 5)
BRENDA pathways: methionine metabolism
KEGG pathways: Cysteine and methionine metabolism
MetaCyc pathways: L-methionine degradation I (to L-homocysteine); S-adenosyl-L-methionine salvage II

Refaie, M.O.I. Biochemical studies on structure and function of human placenta adenosyl homocysteinase (1988), J. Egypt. Med. Assoc., 71, 235-246.
Organisms: Homo sapiens
Natural substrates and products: S-adenosyl-L-homocysteine + H2O <=> adenosine + L-homocysteine
Cofactors: NAD+
Inhibitors (-): 2-Deoxycoformycin; 5,5'-dithiobis-(2-nitrobenzoate); iodoacetamide; iodoacetate; Isothiocyanate (fluorescent isothiocyanate); p-chloromercuribenzoate
Source tissue: placenta
Subunits: tetramer
Molecular weight: 196000 Da (gel filtration)
Purification: to homogeneity

Narayanan, S.R.; Borchardt, R.T. Purification of bovine liver S-adenosylhomocysteine hydrolase by affinity chromatography on blue dextran-agarose (1988), Biochim. Biophys. Acta, 965, 22-28.
Organisms: Bos taurus
Reaction and mechanism: S-adenosyl-L-homocysteine + H2O = L-homocysteine + adenosine (reaction equilibrium is in vitro strongly in direction of synthesis of S-adenosyl-L-homocysteine)
Natural substrates and products: S-adenosyl-L-homocysteine + H2O <=> adenosine + L-homocysteine
Cofactors: NAD+
Specific activity: 1.3 µmol/min/mg
Source tissue: liver
Subunits: tetramer
Storage: -20°C, with 5% glycerol
Purification: 3250fold to homogeneity
Application: medicine (antiviral drug design); medicine (chemotherapeutic drug design)

Chiang, P.K. Adenosylhomocysteinase (bovine) (1987), Methods Enzymol., 143, 377-383.
Organisms: Bos taurus
Reaction and mechanism: S-adenosyl-L-homocysteine + H2O = L-homocysteine + adenosine (reaction equilibrium is in vitro strongly in direction of synthesis of S-adenosyl-L-homocysteine)
Natural substrates and products: S-adenosyl-L-homocysteine + H2O <=> adenosine + L-homocysteine
Substrates and products: (+/-)-aristeromycin + homocysteine <=> ? (carbocyclic adenosine); 2-aza-3-deazaadenosine + homocysteine <=> ?; 3-deaza-(+/-)-aristeromycin + homocysteine <=> ? (carbocyclic 3-deazaadenosine); 3-deazaadenosine + L-homocysteine <=> 3-deazaadenosylhomocysteine; 7-deaza-8-azaadenosine + homocysteine <=> ? (formycin A); 8-aminoadenosine + homocysteine <=> ?; 8-azaadenosine + homocysteine <=> ?; adenosine N1-oxide + homocysteine <=> ?; DL-homocysteine + adenosine <=> S-adenosyl-DL-homocysteine; inosine + homocysteine <=> ?; N6-methyladenosine + homocysteine <=> ?; nebularine + homocysteine <=> ?; pyrazomycin + homocysteine <=> ?
Cofactors: NAD+
Inhibitors (-): (+/-)-aristeromycin (carbocyclic adenosine; competitive); 2'-deoxyadenosine (irreversible); 2-aza-3-deazaadenosine (competitive); 2-chloro-3-deazaadenosine (irreversible); 2-chloroadenosine (irreversible); 3-deaza-(+/-)-aristeromycin (carbocyclic 3-deazaadenosine; competitive); 3-deazaadenosine (competitive); 7-deaza-8-azaadenosine (competitive; formycin A); 8-Aminoadenosine (competitive); 8-azaadenosine (competitive); 9-beta-D-arabinofuranosyl-2-chloroadenine (irreversible); 9-beta-D-arabinofuranosyl-2-fluoroadenine (irreversible); 9-beta-D-arabinofuranosyl-3-deazaadenine (irreversible); 9-beta-D-arabinofuranosyladenine (irreversible); adenosine N1-oxide (competitive); Inosine (competitive); N6-methyladenosine (competitive); nebularine (competitive); Nucleocidin (irreversible); Pyrazomycin (competitive)
KM: 0.0019 mM for adenosine; 0.15 mM for L-homocysteine; 2 mM for Inosine
Specific activity: 0.5-0.65 µmol/min/mg
Source tissue: liver
Post-translational modification: glycoprotein
Subunits: tetramer (4 * 5000)
Storage: -70°C, lyophilized, purified enzyme

Guranowski, A.; Jakubowski, H. Adenosylhomocysteinase from Yellow lupine (1987), Methods Enzymol., 143, 430-434.
Organisms: Lupinus luteus
Protein: Yellow lupine
Reaction and mechanism: S-adenosyl-L-homocysteine + H2O = L-homocysteine + adenosine (reaction equilibrium is in vitro strongly in direction of synthesis of S-adenosyl-L-homocysteine)
Natural substrates and products: S-adenosyl-L-homocysteine + H2O <=> adenosine + L-homocysteine
Substrates and products: (+/-)-aristeromycin + homocysteine <=> ?; 2-aminoadenosine + homocysteine <=> ?; 2-aza-3-deazaadenosine + homocysteine <=> ?; 2-chloroadenosine + homocysteine <=> ?; 2-hydroxyadenosine + homocysteine <=> ?; 3-deaza-(+/-)-aristeromycin + homocysteine <=> ?; 3-deazaadenosine + L-homocysteine <=> 3-deazaadenosylhomocysteine; 7-deaza-8-azaadenosine + homocysteine <=> ? (formycin A); 8-aminoadenosine + homocysteine <=> ?; 8-azaadenosine + homocysteine <=> ?; adenosine N1-oxide + homocysteine <=> ?; cysteine + adenosine <=> AdoCys; DL-homocysteine + adenosine <=> S-adenosyl-DL-homocysteine; inosine + homocysteine <=> ?; N6-hydroxyadenosine + homocysteine <=> ?; N6-methyladenosine + homocysteine <=> ?; nebularine + homocysteine <=> ?; pyrazomycin + homocysteine <=> ?
Inhibitors (-): (+/-)-aristeromycin (competitive); 2-aza-3-deazaadenosine (competitive); 3-deazaadenosine (competitive); 7-deaza-8-azaadenosine (competitive; formycin A); 8-Aminoadenosine (competitive); 8-azaadenosine (competitive); adenosine N1-oxide (competitive); Inosine (competitive); N6-methyladenosine (competitive); nebularine (competitive); Pyrazomycin (competitive)
KM: 0.0023 mM for adenosine; 0.012-0.02 mM for S-adenosyl-L-homocysteine; 0.13 mM for L-homocysteine; 35 mM for cysteine
kcat: 0.11 s-1 for cysteine; 4.3 s-1 for adenosine
Specific activity: 3.7 µmol/min/mg
Source tissue: seed
Subunits: dimer (homodimer, 2 * 55000, pore gradient gel electrophoresis); monomer (1 * 55000, pore gradient gel electrophoresis); tetramer (4 * 55000); trimer (homotrimer, 3 * 55000, pore gradient gel electrophoresis)
Molecular weight: 55000 Da (SDS-PAGE); 110000 Da (gel filtration); 165000 Da (pore gradient gel electrophoresis); 200000 Da (pore gradient gel electrophoresis)
pH optimum: 8.5-9
Stability: purified enzyme tolerates repeated freeze-thawing
Storage: -20°C, purified enzyme
Purification: to homogeneity

Sinhababu, A.K.; Bartel, R.L.; Pochopin, N.; Borchardt, R.T. Mechanism of action of S-adenosyl-L-homocysteine hydrolase. Measurement of kinetic isotope effects using adenosine-3'-d and S-adenosyl-L-homocysteine-3'-d as substrates (1985), J. Am. Chem. Soc., 107, 7628-7632.
Organisms: Bos taurus
Natural substrates and products: S-adenosyl-L-homocysteine + H2O <=> adenosine + L-homocysteine
Substrates and products: DL-homocysteine + adenosine <=> S-adenosyl-DL-homocysteine
Cofactors: NAD+
Specific activity: 12 µmol/min/mg
Source tissue: liver
Storage: -20°C
Purification: partial
Application: medicine (chemotherapeutic drug design)

Hershfield, M.S.; Aiyar, V.N.; Premakumar, R.; Small, W.C. S-Adenosylhomocysteine hydrolase from human placenta. Affinity purification and characterization (1985), Biochem. J., 230, 43-52.
Organisms: Homo sapiens
Natural substrates and products: S-adenosyl-L-homocysteine + H2O <=> adenosine + L-homocysteine
Substrates and products: 4',5'-dehydroadenosine + H2O <=> adenosine (favors formation of 4',5'-dehydroadenosine, precursor reaction)
Cofactors: NAD+
Inhibitors (-): 4',5'-dehydroadenosine; adenine arabinoside; adenosine; dithiothreitol (together with adenosine)
KM: 0.0009 mM for adenosine; 0.0076 mM for S-adenosyl-L-homocysteine; 0.11 mM for 4',5'-dehydroadenosine; 0.2 mM for L-homocysteine
Specific activity: specific activity is correlated with enzyme-bound NAD+/NADH ratio; 4.4 µmol/min/mg
Source tissue: CCRF-CEM cell; placenta
Subunits: tetramer (4 * 47000-48000, SDS-PAGE, 4 * 49000, amino acid determination)
Molecular weight: 49000 Da (4 * 47000-48000, SDS-PAGE, 4 * 49000, amino acid determination); 189000 Da (analytical ultrafiltration)
Thermal stability: 37 °C (97% of activity is lost)
Storage: -70°C, 1-2 mg enzyme per ml, loss of less than 10% of activity over 6 months
Purification: 2200fold to homogeneity

Ichikawa, A.; Sato, S.; Tomita, K. Purification and characterization of S-adenosylhomocysteine hydrolase from mouse mastocytoma P-815 cells. Evidence for cell cycle-specific fluctuation of the enzyme activity (1985), J. Biochem., 97, 189-197.
Organisms: Mus musculus
Natural substrates and products: S-adenosyl-L-homocysteine + H2O <=> adenosine + L-homocysteine
Substrates and products: DL-homocysteine + adenosine <=> S-adenosyl-DL-homocysteine
Inhibitors (-): 2'-deoxyadenosine; 2-Aminoadenosine; 2-chloroadenosine; adenine; adenosine-5'-monophosphate (poor)
KM: 0.00029 mM for adenosine; 0.00077 mM for S-adenosyl-L-homocysteine
Source tissue: P-815 cell
Subunits: tetramer (probably homotetramer, 4 * 45000, SDS-PAGE)
Molecular weight: 45000 Da (probably homotetramer, 4 * 45000, SDS-PAGE); 190000 Da (gel filtration)
pH optimum: 7-7.2 (hydrolysis of S-adenosyl-L-homocysteine); 7.8-8 (synthesis of S-adenosyl-L-homocysteine)
Storage: 4°C
Purification: 260fold to homogeneity

Hohman, R.J.; Guitton, M.C.; Veron, M. Purification of S-adenosyl-L-homocysteine hydrolase from Dictyostelium discoideum: Reversible inactivation by cAMP and 2 -deoxyadenosine (1984), Arch. Biochem. Biophys., 233, 785-795.
Organisms: Dictyostelium discoideum, Oryctolagus cuniculus
Natural substrates and products: S-adenosyl-L-homocysteine + H2O <=> adenosine + L-homocysteine [Oryctolagus cuniculus, Dictyostelium discoideum]
Activators (+): NAD+ (25% activation, restores activity of 2'-deoxyadenosine-, ATP, AMP or cAMP-treated enzyme, stabilizes quaternary structure) [Oryctolagus cuniculus, Dictyostelium discoideum]
Inhibitors (-): 2'-deoxyadenosine (reversible) [Dictyostelium discoideum]; 2'-deoxyadenosine [Oryctolagus cuniculus]; adenosine-5'-monophosphate [Dictyostelium discoideum, Oryctolagus cuniculus]; ATP [Dictyostelium discoideum, Oryctolagus cuniculus]; cAMP (reversible) [Dictyostelium discoideum]; cAMP [Oryctolagus cuniculus]
KM: 0.0004 mM for adenosine [Dictyostelium discoideum]; 0.006 mM for S-adenosyl-L-homocysteine [Dictyostelium discoideum]
Specific activity: 0.3 µmol/min/mg [Dictyostelium discoideum]
Localisation: cytosol [Dictyostelium discoideum]
Source tissue: erythrocyte [Oryctolagus cuniculus]
Subunits: tetramer (4 * 47000, SDS-PAGE) [Dictyostelium discoideum]
Molecular weight: 47000 Da (4 * 47000, SDS-PAGE) [Dictyostelium discoideum]; 190000 Da (gel filtration) [Dictyostelium discoideum]
pH optimum: 7.5 (hydrolysis of S-adenosyl-L-homocysteine) [Dictyostelium discoideum]; 8 (synthesis of S-adenosyl-L-homocysteine) [Dictyostelium discoideum]
Thermal stability: 25 °C (irreversible inactivation in absence of ligand) [Dictyostelium discoideum]
Storage: 4°C, sterilized enzyme at a concentration of 2-4 mg/ml, in buffer C, stable for at least 2 months [Dictyostelium discoideum]
Purification: 52fold to homogeneity [Dictyostelium discoideum]

Shimizu, S.; Shiozaki, S.; Ohshiro, T.; Yamada, H. Occurrence of S-adenosylhomocysteine hydrolase in prokaryote cells. Characterization of the enzyme from Alcaligenes faecalis and role of the enzyme in the activated methyl cycle (1984), Eur. J. Biochem., 141, 385-392.
Organisms: Acinetobacter calcoaceticus, Alcaligenes faecalis, Alcaligenes faecalis AKU 101, Alcaligenes faecalis IAM 1061, Arthrobacter globiformis, Micromonospora faeni, Mycobacterium avium, Nocardia asteroides, Nonomuraea angiospora, Streptomyces hygroscopicus, Streptomyces netropsis, Streptomyces yerevanensis, Streptosporangium roseum, Pseudomonas sp.
Protein: IFO 12552 [Acinetobacter calcoaceticus]; IAM 1061; AKU 101 [Alcaligenes faecalis]; AKU 101 [Alcaligenes faecalis AKU 101]; IAM 1061 [Alcaligenes faecalis IAM 1061]; P. putida; P. aeruginosa [Pseudomonas sp.]
Natural substrates and products: S-adenosyl-L-homocysteine + H2O <=> adenosine + L-homocysteine [Alcaligenes faecalis, Pseudomonas sp., Acinetobacter calcoaceticus, Mycobacterium avium, Arthrobacter globiformis, Nocardia asteroides, Nonomuraea angiospora, Streptosporangium roseum, Streptomyces netropsis, Streptomyces hygroscopicus, Micromonospora faeni, Streptomyces yerevanensis, Alcaligenes faecalis AKU 101, Alcaligenes faecalis IAM 1061]
Substrates and products: 1-methyladenosine <=> ? [Alcaligenes faecalis]; 2-chloroadenosine + homocysteine <=> ? [Alcaligenes faecalis]; 7-deaza-8-azaadenosine + homocysteine <=> ? (formycin A) [Alcaligenes faecalis, Alcaligenes faecalis AKU 101, Alcaligenes faecalis IAM 1061]; adenosine N1-oxide + homocysteine <=> ? [Alcaligenes faecalis, Alcaligenes faecalis AKU 101, Alcaligenes faecalis IAM 1061]; DL-homocysteine + adenosine <=> S-adenosyl-DL-homocysteine [Alcaligenes faecalis, Pseudomonas sp., Acinetobacter calcoaceticus, Mycobacterium avium, Arthrobacter globiformis, Nocardia asteroides, Nonomuraea angiospora, Streptosporangium roseum, Streptomyces netropsis, Streptomyces hygroscopicus, Micromonospora faeni, Streptomyces yerevanensis]; inosine + homocysteine <=> ? [Alcaligenes faecalis]; N6-methyladenosine + homocysteine <=> ? [Alcaligenes faecalis, Alcaligenes faecalis AKU 101, Alcaligenes faecalis IAM 1061]; nebularine + homocysteine <=> ? [Alcaligenes faecalis, Alcaligenes faecalis AKU 101, Alcaligenes faecalis IAM 1061]; tubercidin + L-homocysteine <=> ? [Alcaligenes faecalis]
Cofactors: NAD+ [Alcaligenes faecalis]
Activators (+): adenosine (protection against inactivation by arabinosyladenine) [Alcaligenes faecalis]; homocysteine (protection against inactivation by arabinosyl adenine) [Alcaligenes faecalis]
Inhibitors (-): 1-methyladenosine [Alcaligenes faecalis]; 2'-deoxyadenosine [Acinetobacter calcoaceticus, Alcaligenes faecalis]; 2-chloroadenosine [Acinetobacter calcoaceticus, Alcaligenes faecalis]; 5'-deoxyadenosine [Alcaligenes faecalis]; 7-deaza-8-azaadenosine (formycin A) [Alcaligenes faecalis]; adenosine [Alcaligenes faecalis]; adenosine 5'-carboxylate (competitive) [Alcaligenes faecalis]; adenosine N1-oxide [Alcaligenes faecalis]; arabinosyladenine [Alcaligenes faecalis]; arabinosylguanine [Alcaligenes faecalis]; arabinosylhypoxanthine [Alcaligenes faecalis]; formycin B [Alcaligenes faecalis]; guanosine [Alcaligenes faecalis]; Inosine [Alcaligenes faecalis]; N6-methyladenosine [Alcaligenes faecalis]; nebularine [Alcaligenes faecalis]; tubercidin [Alcaligenes faecalis]
KM: 0.014 mM for S-adenosyl-L-homocysteine [Alcaligenes faecalis]; 0.05 mM for adenosine [Alcaligenes faecalis]; 0.25 mM for L-homocysteine [Alcaligenes faecalis]; 1.07 mM for DL-homocysteine [Alcaligenes faecalis]
Specific activity: 0.00121 µmol/min/mg (P. aeruginosa, hydrolysis of S-adenosyl-L-homocysteine, crude extract) [Pseudomonas sp.]; 0.0013 µmol/min/mg (hydrolysis of S-adenosyl-L-homocysteine, crude extract) [Arthrobacter globiformis]; 0.00133 µmol/min/mg (hydrolysis of S-adenosyl-L-homocysteine, crude extract) [Nocardia asteroides]; 0.00172 µmol/min/mg (hydrolysis of S-adenosyl-L-homocysteine, crude extract) [Acinetobacter calcoaceticus]; 0.00215 µmol/min/mg (hydrolysis of S-adenosyl-L-homocysteine, crude extract) [Mycobacterium avium]; 0.00333 µmol/min/mg (hydrolysis of S-adenosyl-L-homocysteine, crude extract) [Streptomyces netropsis]; 0.00411 µmol/min/mg (hydrolysis of S-adenosyl-L-homocysteine, crude extract) [Streptomyces yerevanensis]; 0.00431 µmol/min/mg (P. putida, hydrolysis of S-adenosyl-L-homocysteine, crude extract) [Pseudomonas sp.]; 0.00521 µmol/min/mg (IAM 1061, hydrolysis of S-adenosyl-L-homocysteine, crude extract) [Alcaligenes faecalis]; 0.00651 µmol/min/mg (hydrolysis of S-adenosyl-L-homocysteine, crude extract) [Micromonospora faeni]; 0.00731 µmol/min/mg (hydrolysis of S-adenosyl-L-homocysteine, crude extract) [Streptomyces hygroscopicus]; 0.00855 µmol/min/mg (synthesis of S-adenosyl-L-homocysteine, crude extract) [Mycobacterium avium]; 0.00857 µmol/min/mg (hydrolysis of S-adenosyl-L-homocysteine, crude extract) [Streptosporangium roseum]; 0.00931 µmol/min/mg (synthesis of S-adenosyl-L-homocysteine, crude extract) [Arthrobacter globiformis]; 0.00938 µmol/min/mg (synthesis of S-adenosyl-L-homocysteine, crude extract) [Nocardia asteroides]; 0.0105 µmol/min/mg (P. aeruginosa, synthesis of S-adenosyl-L-homocysteine, crude extract) [Pseudomonas sp.]; 0.0163 µmol/min/mg (synthesis of S-adenosyl-L-homocysteine, crude extract) [Acinetobacter calcoaceticus]; 0.027 µmol/min/mg (AKU 101, hydrolysis of S-adenosyl-L-homocysteine, crude extract) [Alcaligenes faecalis]; 0.0324 µmol/min/mg (synthesis of S-adenosyl-L-homocysteine, crude extract) [Streptomyces netropsis]; 0.034 µmol/min/mg (IAM 1061, synthesis of S-adenosyl-L-homocysteine, crude extract) [Alcaligenes faecalis]; 0.0358 µmol/min/mg (hydrolysis of S-adenosyl-L-homocysteine, crude extract) [Nonomuraea angiospora]; 0.0384 µmol/min/mg (P. putida, synthesis of S-adenosyl-L-homocysteine, crude extract) [Pseudomonas sp.]; 0.0492 µmol/min/mg (synthesis of S-adenosyl-L-homocysteine, crude extract) [Streptomyces yerevanensis]; 0.0513 µmol/min/mg (synthesis of S-adenosyl-L-homocysteine, crude extract) [Streptomyces hygroscopicus]; 0.0531 µmol/min/mg (synthesis of S-adenosyl-L-homocysteine, crude extract) [Micromonospora faeni]; 0.0747 µmol/min/mg (synthesis of S-adenosyl-L-homocysteine, crude extract) [Streptosporangium roseum]; 0.0982 µmol/min/mg (AKU 101, synthesis of S-adenosyl-L-homocysteine, crude extract) [Alcaligenes faecalis]; 0.375 µmol/min/mg (synthesis of S-adenosyl-L-homocysteine, crude extract) [Nonomuraea angiospora]; 3.61 µmol/min/mg (AKU 101, purified enzyme) [Alcaligenes faecalis]
Subunits: hexamer [Acinetobacter calcoaceticus]; hexamer (6 * 48000, SDS-PAGE) [Alcaligenes faecalis]
Molecular weight: 48000 Da (6 * 48000, SDS-PAGE) [Alcaligenes faecalis]; 280000 Da (sedimentation equilibrium) [Alcaligenes faecalis]; 290000 Da (gel filtration) [Alcaligenes faecalis]; 310000 Da (native PAGE) [Alcaligenes faecalis]
pH optimum: 8-10.5 (synthesis and hydrolysis of S-adenosyl-L-homocysteine) [Alcaligenes faecalis]
pH range: 6 (at 55°C for 30 min, half-maximal activity) [Alcaligenes faecalis]
Temperature optimum: 50 °C [Alcaligenes faecalis]
pH stability: 4 (at 37°C for 10 min, complete inactivation) [Alcaligenes faecalis]; 6-10 [Alcaligenes faecalis]
Thermal stability: 37 °C (at pH 4.0 for 10 min, complete inactivation) [Alcaligenes faecalis]; 55 °C (at pH 6.0 for 30 min, half-maximal activity) [Alcaligenes faecalis]
Purification: 39.2fold to homogeneity [Alcaligenes faecalis]

Merta, A.; Votruba, I.; Vesel², J.; Hol², A. S-Adenosyl-L-homocysteine hydrolase from mouse leukemic cells: Isolation and properties (1983), Collect. Czech. Chem. Commun., 48, 2701-2708.
Organisms: Mus musculus
Natural substrates and products: S-adenosyl-L-homocysteine + H2O <=> adenosine + L-homocysteine
Inhibitors (-): (2R)-3-(adenin-9-yl)-2-hydroxypropanoic acid; (2S)-3-(adenin-9-yl)-2-hydroxypropanoic acid; 9-(2,3-Dihydroxypropyl)adenine; D-eritadenine; L-eritadenine
KM: 0.0038 mM for adenosine; 0.0044 mM for S-adenosyl-L-homocysteine
Source tissue: L-1210 cell
pH optimum: 7-7.2 (synthesis of S-adenosyl-L-homocysteine); 7.2-7.8 (hydrolysis of S-adenosyl-L-homocysteine)
Temperature optimum: 47 °C (hydrolysis of S-adenosyl-L-homocysteine); 52 °C (synthesis of S-adenosyl-L-homocysteine)
Storage: -70°C, with 20% glycerol, stable for several months
Purification: to homogeneity
Application: medicine (antimalaric drug design); medicine (antiviral drug design); medicine (chemotherapeutic drug design)

Kim, I.K.; Zhang, C.Y.; Chiang, P.K.; Cantoni, G.L. S-Adenosylhomocysteine hydrolase from hamster liver: purification and kinetic properties (1983), Arch. Biochem. Biophys., 226, 65-72.
Organisms: Mesocricetus auratus
Protein: Golden Syrian hamster
Natural substrates and products: S-adenosyl-L-homocysteine + H2O -> adenosine + L-homocysteine
Substrates and products: 3-deazaadenosine + L-homocysteine -> 3-deazaadenosylhomocysteine; DL-homocysteine + 3-deazaadenosine -> ?; DL-homocysteine + adenosine -> S-adenosyl-DL-homocysteine
Activators (+): 3-deaza-(+/-)-aristeromycin; 3-deazaadenosine; adenine; S-adenosyl-L-homocysteine
Inhibitors (-): (+/-)-aristeromycin; 3-deaza-(+/-)-aristeromycin; 3-Deazaadenine; 3-deazaadenosine; 3-deazaadenosylhomocysteine; 3-deazaaristeromycylhomocysteine; adenine; S-adenosyl-L-homocysteine
KM: 0.001 mM for S-adenosyl-L-homocysteine; 0.001 mM for adenosine; 0.001 mM for 3-deazaadenosine
Specific activity: 1.4 µmol/min/mg
Subunits: tetramer (4 * 48000, SDS-PAGE)
Molecular weight: 48000 Da (4 * 48000, SDS-PAGE); 200000 Da (gradient gel electrophoresis)
Purification: 4666fold to homogeneity

Doskeland, S.O.; Ueland, P.M. Comparison of some physicochemical and kinetic properties of S-adenosylhomocysteine hydrolase from bovine liver, bovine adrenal cortex and mouse liver (1982), Biochim. Biophys. Acta, 708, 185-193.
Organisms: Bos taurus, Mus musculus
Natural substrates and products: S-adenosyl-L-homocysteine + H2O <=> adenosine + L-homocysteine [Mus musculus, Bos taurus]
Substrates and products: DL-homocysteine + adenosine <=> S-adenosyl-DL-homocysteine [Mus musculus, Bos taurus]
KM: 0.0002 mM for adenosine [Mus musculus, Bos taurus]; 0.00075 mM for S-adenosyl-L-homocysteine [Mus musculus, Bos taurus]
Specific activity: 0.3-0.9 µmol/min/mg [Mus musculus, Bos taurus]
Source tissue: adrenal cortex [Bos taurus]; liver [Mus musculus, Bos taurus]
Subunits: tetramer (2 * 50000 + 2 * 50000, SDS-PAGE) [Bos taurus]; tetramer (2 * 46000 + 2 * 46000, SDS-PAGE) [Mus musculus]
Molecular weight: 46000 Da (2 * 46000 + 2 * 46000, SDS-PAGE) [Mus musculus]; 50000 Da (2 * 50000 + 2 * 50000, SDS-PAGE) [Bos taurus]
Storage: -18°C, progressive inactivation especially in absence of reducing agents as e.g. 2-mercaptoethanol [Mus musculus, Bos taurus]; -80°C, storage in liquid nitrogen also possible, 2-20 mg enzyme per ml, stable for at least 1 year [Mus musculus, Bos taurus]
Oxidation stability: reducing agent such as 2-mercaptoethanol essential for maintenance of catalytic activity [Mus musculus, Bos taurus]
Purification: to homogeneity [Mus musculus]

Kajander, E.O.; Raina, A.M. Affinity-chromatographic purification of S-adenosyl-L-homocysteine hydrolase. Some properties of the enzyme from rat liver (1981), Biochem. J., 193, 503-512.
Organisms: Rattus norvegicus
Protein: Wistar rats
Reaction and mechanism: S-adenosyl-L-homocysteine + H2O = L-homocysteine + adenosine (reaction equilibrium is in vitro strongly in direction of synthesis of S-adenosyl-L-homocysteine)
Natural substrates and products: S-adenosyl-L-homocysteine + H2O <=> adenosine + L-homocysteine
Inhibitors (-): 8-(3-aminopropylamino)adenosine; adenosine (irreversible); S-adenosyl-L-homocysteine
KM: 0.0006 mM for adenosine; 0.0009 mM for S-adenosyl-L-homocysteine; 0.06 mM for L-homocysteine
Specific activity: 5.95 µmol/min/mg
Source tissue: liver
Subunits: x * 47000, SDS-PAGE
Molecular weight: 47000 Da (x * 47000, SDS-PAGE); 210000 Da (gel filtration); 220000-229000 Da (gel electrophoresis)
Stability: freezing and thawing in absence of glycerol causes formation of multimers, low thiol concentrations and exposure to atmospheric O2 fortifies aggregate formation
Storage: -80°C, with 20% glycerol, stable for 8 months; 0°C, stable in 100 mM potassium phosphate containing 5 mM dithiothreitol, with 1 mM dithiothreitol the enzyme is stable for 1 month but losing activity thereafter rapidly
Oxidation stability: 2-mercaptoethanol prevents aggregation of enzyme
Purification: 135fold to homogeneity

Fujioka, M.; Takata, Y. S-Adenosylhomocysteine hydrolase from rat liver. Purification and some properties (1981), J. Biol. Chem., 256, 1631-1635.
Organisms: Rattus norvegicus
Protein: Wistar rats
Natural substrates and products: S-adenosyl-L-homocysteine + H2O <=> adenosine + L-homocysteine
Substrates and products: DL-homocysteine + 3-deazaadenosine <=> ?; DL-homocysteine + adenosine <=> S-adenosyl-DL-homocysteine
Cofactors: NAD+
Inhibitors (-): bisulfite (reversible); DL-homocysteine (competitive)
KM: 0.00105 mM for adenosine; 0.0152 mM for S-adenosyl-L-homocysteine; 0.1548 mM for DL-homocysteine
Specific activity: 0.77 µmol/min/mg
Subunits: tetramer (4 * 47000, SDS-PAGE, probably homomeric)
Molecular weight: 47000 Da (4 * 47000, SDS-PAGE, probably homomeric); 188000 Da (gel filtration); 190000 Da (sedimentation equilibrium)
pH optimum: 6.4-7.2 (hydrolysis of S-adenosyl-L-homocysteine); 7.8 (synthesis of S-adenosyl-L-homocysteine)
Purification: to homogeneity

Richards, H.H.; Chiang, P.K.; Cantoni, G.L. Adenosylhomocysteine hydrolase. Crystallization of the purified enzyme and its properties (1978), J. Biol. Chem., 253, 4476-4480.
Organisms: Bos taurus
Protein: calf
Reaction and mechanism: S-adenosyl-L-homocysteine + H2O = L-homocysteine + adenosine (reaction equilibrium is in vitro strongly in direction of synthesis of S-adenosyl-L-homocysteine)
Natural substrates and products: S-adenosyl-L-homocysteine + H2O <=> adenosine + L-homocysteine
Substrates and products: 3-deazaadenosine + L-homocysteine <=> 3-deazaadenosylhomocysteine
Cofactors: NAD+
KM: 0.063 mM for S-adenosyl-L-homocysteine; 0.36 mM for 3-deazaadenosine; 0.42 mM for adenosine
Specific activity: 0.529 µmol/min/mg
Source tissue: liver
Subunits: tetramer (4 * 60000, SDS-PAGE)
Molecular weight: 60000 Da (4 * 60000, SDS-PAGE); 210000 Da (native PAGE); 220000 Da (analytical ultracentrifugation); 237000 Da (gradient gel electrophoresis)
Storage: -70°C, lyophilized
Purification: 756fold to homogeneity

Guranowski, A.; Pawelkiewicz, J. Adenosylhomocysteinase from yellow lupin seeds. Purification and properties (1977), Eur. J. Biochem., 80, 517-523.
Organisms: Lupinus luteus
Reaction and mechanism: S-adenosyl-L-homocysteine + H2O = L-homocysteine + adenosine (reaction equilibrium is in vitro strongly in direction of synthesis of S-adenosyl-L-homocysteine)
Natural substrates and products: S-adenosyl-L-homocysteine + H2O <=> adenosine + L-homocysteine
Substrates and products: 7-deaza-8-azaadenosine + homocysteine <=> ? (formycin A); adenosine N1-oxide + homocysteine <=> ?; carboxylic analogue of adenosine <=> ?; DL-homocysteine + adenosine <=> S-adenosyl-DL-homocysteine; nebularine + homocysteine <=> ?
Activators (+): adenosine deaminase; adenosine nucleosidase
Inhibitors (-): N-ethylmaleimide; p-hydroxymercuribenzoate
KM: 0.0023 mM for adenosine; 0.012 mM for S-adenosyl-L-homocysteine; 4.6 mM for DL-homocysteine
Specific activity: 3.7-4.7 µmol/min/mg
Source tissue: seed
Subunits: dimer (2 * 55000, pore gradient gel electrophoresis); monomer (1 * 55000, pore gradient gel electrophoresis, only dimeric form is enzymatically active); tetramer (4 * 55000, pore gradient gel electrophoresis); trimer (3 * 55000, pore gradient gel electrophoresis)
Molecular weight: 55000 Da (SDS-PAGE); 110000 Da (gel filtration)
pH optimum: 8.5-9
Stability: purified enzyme tolerates repeated freeze-thawing; tendency of purified enzyme to form multimers
Storage: -10°C, loss of 50% of activity after 1 month; -20°C, stable for at least 2 months
Oxidation stability: 2-mercaptoethanol essential for enzymatic activity, in absence 50% loss of activity
Purification: 1193.5fold to homogeneity

Walker, R.D.; Duerre, J.A. S-Adenosylhomocysteine metabolism in various species (1975), Can. J. Biochem., 53, 312-319.
Organisms: Candida albicans, Canis lupus familiaris, Cyberlindnera jadinii, Oryctolagus cuniculus, Saccharomyces cerevisiae, Gallus gallus, Hordeum vulgare subsp. vulgare, Phaseolus vulgaris, Rattus norvegicus, Rattus norvegicus Sprague-Dawley, Spinacia oleracea, Zea mays
Protein: white leghorn [Gallus gallus]; barley [Hordeum vulgare subsp. vulgare]; green bean [Phaseolus vulgaris]; Sprague-Dawley [Rattus norvegicus, Rattus norvegicus Sprague-Dawley]; spinach [Spinacia oleracea]; field corn [Zea mays]
Reaction and mechanism: S-adenosyl-L-homocysteine + H2O = L-homocysteine + adenosine (reaction equilibrium is in vitro strongly in direction of synthesis of S-adenosyl-L-homocysteine) [Gallus gallus, Phaseolus vulgaris, Cyberlindnera jadinii, Rattus norvegicus, Saccharomyces cerevisiae, Oryctolagus cuniculus, Spinacia oleracea, Zea mays, Canis lupus familiaris, Candida albicans, Hordeum vulgare subsp. vulgare]
Natural substrates and products: S-adenosyl-L-homocysteine + H2O <=> adenosine + L-homocysteine [Gallus gallus, Phaseolus vulgaris, Cyberlindnera jadinii, Rattus norvegicus, Saccharomyces cerevisiae, Oryctolagus cuniculus, Spinacia oleracea, Zea mays, Canis lupus familiaris, Candida albicans, Hordeum vulgare subsp. vulgare, Rattus norvegicus Sprague-Dawley]
Inhibitors (-): adenine [Rattus norvegicus, Saccharomyces cerevisiae]; adenosine [Rattus norvegicus]; L-homocysteine [Rattus norvegicus, Saccharomyces cerevisiae]; S-adenosyl-L-homocysteine [Rattus norvegicus]
KM: 1.5 mM for adenosine [Rattus norvegicus]; 4.5 mM for L-homocysteine [Rattus norvegicus]
Specific activity: 0.00003-0.0003 µmol/min/mg (differs, depending on which organ is examined, hydrolysis of S-adenosyl-L-homocysteine, crude extract) [Canis lupus familiaris]; 0.00005-0.00036 µmol/min/mg (differs, depending on which organ is examined, hydrolysis of S-adenosyl-L-homocysteine, crude extract) [Gallus gallus]; 0.00008-0.00091 µmol/min/mg (differs, depending on which organ is examined, hydrolysis of S-adenosyl-L-homocysteine, crude extract) [Rattus norvegicus]; 0.00008-0.00092 µmol/min/mg (differs, depending on which organ is examined, hydrolysis of S-adenosyl-L-homocysteine, crude extract) [Oryctolagus cuniculus]; 0.0027 µmol/min/mg (crude extract) [Spinacia oleracea]; 0.0031-0.09 µmol/min/mg (differs, depending on which organ is examined, synthesis of S-adenosyl-L-homocysteine, crude extract) [Rattus norvegicus]; 0.0033-0.0259 µmol/min/mg (differs, depending on which organ is examined, synthesis of S-adenosyl-L-homocysteine, crude extract) [Gallus gallus]; 0.0055-0.0588 µmol/min/mg (differs, depending on which organ is examined, synthesis of S-adenosyl-L-homocysteine, crude extract) [Oryctolagus cuniculus]; 0.01 µmol/min/mg (crude extract) [Candida albicans]; 0.012 µmol/min/mg (crude extract) [Cyberlindnera jadinii]; 0.0127 µmol/min/mg (crude extract) [Phaseolus vulgaris]; 0.015 µmol/min/mg (crude extract) [Saccharomyces cerevisiae]; 0.0215 µmol/min/mg (crude extract) [Hordeum vulgare subsp. vulgare]; 0.0356 µmol/min/mg (up to this value, differs, depending on which organ is examined, synthesis of S-adenosyl-L-homocysteine, crude extract) [Canis lupus familiaris]; 0.0615 µmol/min/mg (crude extract) [Phaseolus vulgaris]; 0.0707 µmol/min/mg (crude extract) [Zea mays]
Source tissue: brain (very low level) [Gallus gallus, Rattus norvegicus, Oryctolagus cuniculus, Canis lupus familiaris]; heart (very low level) [Gallus gallus, Rattus norvegicus, Oryctolagus cuniculus, Canis lupus familiaris]; kidney [Gallus gallus, Rattus norvegicus, Oryctolagus cuniculus, Canis lupus familiaris]; leaf [Phaseolus vulgaris, Spinacia oleracea]; liver [Gallus gallus, Rattus norvegicus, Oryctolagus cuniculus, Canis lupus familiaris]; pancreas [Gallus gallus, Rattus norvegicus, Oryctolagus cuniculus, Canis lupus familiaris]; seedling (etiolated) [Phaseolus vulgaris, Zea mays, Hordeum vulgare subsp. vulgare]; spleen (low level) [Gallus gallus, Rattus norvegicus, Oryctolagus cuniculus, Canis lupus familiaris]; testis (low level) [Gallus gallus, Rattus norvegicus, Oryctolagus cuniculus, Canis lupus familiaris]